1-Indolizidinone (cpd16505) in ModelSEED biochemistry

formula C8H14NO, charge 1, mass 139.0; SMILES O=C1CC[NH+]2CCCC[C@@H]12; InChIKey GSQLNIVPNDDIHU-ZETCQYMHSA-O

Synonyms: (8aS)-octahydroindolizin-1-one; 1-Ketooctahydroindolizine

KEGG C16697; ChEBI 167645

Formed in:
- 2 NADPH + 4 H+ + Malonyl-CoA + L-Pipecolate => 2 H2O + 2 NADP + CoA + CO2 + 1-Indolizidinone (rxn55854)
Consumed in:
- 1-Indolizidinone => L-Pipecolate (rxn12065)
- 1-Indolizidinone => Swainsonine (rxn12066)
- 1-Indolizidinone => Slaframine (rxn12067)